Cytoprotective APC pathway
Protective mechanisms of activated protein C in severe inflammatory disorders. Arne P Neyrinck, et al. Br J Pharmacol. 2009 Oct;158(4):1034-1047. PMC2785525, Figure 2

The cytoprotective APC pathway. This figure provides an overview of the direct cytoprotective effects for anti-inflammatory and anti-apoptotic activity on leukocytes and endothelial cells. The anti-inflammatory effects of APC on endothelial cells include the inhibition of NF-κB activation with decreased expression of endothelial adhesion molecules and the reduced expression of pro-inflammatory cytokines. APC also inhibits the NF-κB and AP-1 transcription factors on leukocytes and reduces their production of pro-inflammatory mediators. The end result of these effects is a reduction in leukocyte chemotaxis and infiltration. APC exerts anti-apoptotic effects on both leukocytes and endothelial cells by reducing several pro-apoptotic signals. The direct protective effects of APC on endothelial cells are mediated in the presence of EPCR and PAR-1. The effects of APC on leukocytes are mediated by EPCR alone or in the presence of PAR-1. APC increases endothelial production of PGI2 and MCP-1. The role of sEPCR, which is up-regulated in different inflammatory diseases, and PR3 on activated neutrophils are still not completely understood. PR3 binds both sEPCR and membrane-bound EPCR and may play a role in binding APC to neutrophils and/or inactivating the protein C pathway. The exact mechanism of APC signalling through PAR-1 is still not clear, and different models have been described in literature. AP-1, activator protein-1; APC, activated protein C; EPCR, endothelial protein C receptor; ICAM-1, intercellular adhesion molecule-1; IL, interleukin; MCP-1, monocyte chemoattractant protein-1; NF-κB, nuclear factor-kappa B; PAR-1, protease-activated receptor-1; PGI2, prostaglandin I2; PR3, proteinase-3; sEPCR, soluble EPCR; TNF-α, tumour necrosis factor alpha; VCAM-1, vascular cell adhesion molecule-1.

Automatic matches of the figure's words to Homo sapiens gene names (unchecked): APC, ICAM1, VCAM1
